L-isoleucine biosynthesis in Cupriavidus taiwanensis (strain DSM 17343 / BCRC 17206 / CCUG 44338 / CIP 107171 / LMG 19424 / R1) (Ralstonia taiwanensis (strain LMG 19424))

Class: Amino-acid biosynthesis

Sub-pathway: L-isoleucine from 2-oxobutanoate
Step 2 of 4: Ketol-acid reductoisomerase (NADP(+)), gene ilvC (RALTA_A1021), UniProt B3R3V4, EC 1.1.1.86
  (2R)-2,3-dihydroxy-3-methylbutanoate + NADP(+) = (2S)-2-acetolactate + NADPH + H(+) [RHEA:22068]
  (2R,3R)-2,3-dihydroxy-3-methylpentanoate + NADP(+) = (S)-2-ethyl-2-hydroxy-3-oxobutanoate + NADPH + H(+) [RHEA:13493]
  Cofactors: Mg(2+)
  Function: Involved in the biosynthesis of branched-chain amino acids (BCAA). Catalyzes an alkyl-migration followed by a ketol-acid reduction of (S)-2-acetolactate (S2AL) to yield (R)-2,3-dihydroxy-isovalerate. In the isomerase reaction, S2AL is rearranged via a Mg-dependent methyl migration to produce 3-hydroxy-3-methyl-2-ketobutyrate (HMKB). In the reductase reaction, this 2-ketoacid undergoes a metal-dependent reduction by NADPH to yield (R)-2,3-dihydroxy-isovalerate.
  Evidence for the pathway: by sequence model
